Paradigm of combinatorial design for GGOH biosynthesis in S
Engineering Saccharomyces cerevisiae for geranylgeraniol overproduction by combinatorial design. Tian-Qing Song, et al. Sci Rep. 2017;7:14991. PMC5678108, Figure 1

Paradigm of combinatorial design for GGOH biosynthesis in S. cerevisiae. (a) Pathway combination for GGOH production. Key enzymes are tHMGR, fusion protein BTS1-ERG20 and GGPPSsa. (b) Combinatorial design of GGOH biosynthetic modules with different promoter strength. Each color and line type represented an independent combination. (c) Schematic diagram for one-step δ-integration.
